tetrachlorodian
Xenopus laevis, Comparative Toxicogenomics Database, MeSH C041181

Interactions in context:
- tetrachlorodian inhibits the reaction [[6-fluorotestosterone co-treated with Norgestrel] binds to and results in increased activity of AR.L protein] (PMID 33049310)
- tetrachlorodian binds to and results in increased activity of ESR1.L protein (PMID 33049310)
- tetrachlorodian binds to and results in increased activity of ESR2.L protein (PMID 33049310)
- tetrachlorodian inhibits the reaction [Triiodothyronine binds to THR protein] (PMID 15590892)
- tetrachlorodian binds to and results in increased activity of THRA.L protein (PMID 33049310)
- tetrachlorodian inhibits the reaction [Triiodothyronine binds to TTR protein] (PMID 15590892)
